PEX26 (Homo sapiens): relations recorded in Comparative Toxicogenomics Database

PEX26 is affected by Glyphosate [PMID 35377194]; Lactic Acid [PMID 30851411]; acrolein [PMID 32699268]; acrylamide [PMID 32763439]; alpha-pinene [PMID 32699268]; aristolochic acid A [PMID 33212167]; benzo[a]pyrene [PMID 27901495]; butanal [PMID 26079696]; cobalt dichloride [PMID 19320972]; doxorubicin [PMID 29803840]; ozone [PMID 32699268, 35430440]; trichostatin A [PMID 28542535]; valproic acid [PMID 21427059, 23179753]; volatile organic compound [PMID 32699268].